A human disease entry

[Genes]
INSR (insulin receptor)

[Pathways]
Insulin resistance (hsa04931)
Insulin signaling pathway (hsa04910)
Regulation of lipolysis in adipocytes (hsa04923)

[Networks]
Hormone/cytokine signaling (nt06325)

Name of this disease: Leprechaunism
KEGG disease H00719
Also called: Donohue syndrome
Category: Endocrine and metabolic disease

Leprechaunism (Donohue syndrome, DS) is an autosomal recessive disorder of insulin-resistance characterized by intrauterine and postnatal growth retardation, acanthosis nigricans, lipoatrophy, and genitomegaly. The disease is known as leprechaunism because infants with the disease show an elf-like face and short stature.

[Classification]
Human diseases in ICD-11 classification > 05 Endocrine, nutritional or metabolic diseases > Endocrine diseases > Other disorders of glucose regulation or pancreatic internal secretion > 5A44  Insulin-resistance syndromes
Pathway-based classification of diseases > Endocrine system > nt06325  Hormone/cytokine signaling

[Cross-references]
ICD-11: 5A44
MeSH: D056731
OMIM: 246200

[References]
Kosztolanyi G. Leprechaunism/Donohue syndrome/insulin receptor gene mutations: a syndrome delineation story from clinicopathological description to molecular understanding. Eur J Pediatr 156:253-5 (1997) PMID:9128805
Whitehead JP et al. Multiple molecular mechanisms of insulin receptor dysfunction in a patient with Donohue syndrome. Diabetes 47:1362-4 (1998) PMID:9703342 [INSR]
